# ygeW

Organism: Escherichia coli K-12 MG1655
Source: RegulonDB 14.5
Location: 3006262-3007452, forward strand
Promoter sequences: the transcription start is the capital letter

Genes in order:
1. ygeW (b2870): putative carbamoyltransferase YgeW

Transcription units:
- ygeW; activated by CRP-cyclic-AMP. Weak evidence.
